Proposed signaling pathways involved in HbR-induced IL-8 production
Hemoglobin Receptor Protein from Porphyromonas gingivalis Induces Interleukin-8 Production in Human Gingival Epithelial Cells through Stimulation of the Mitogen-Activated Protein Kinase and NF-κB Signal Transduction Pathways. Yuki Fujita, et al. Infect Immun. 2014 Jan;82(1):202-211. PMC3911866, F8

Schematic representation of proposed signaling pathways involved in HbR-induced IL-8 production. Upon exposure to HbR, Erk1/2 is activated, resulting in the activation of NF-κB and ATF-2, which, in turn, may promote IL-8 transcription. In parallel, HbR activates the p38-MAP kinase pathway, which is also involved in HbR-mediated IL-8 upregulation through the activation of CREB.

Text mining of the figure suggests these Homo sapiens genes: CREB3L3, ATF2, MAPK3, CREB3L4, CREM, ATF1, CREB3, CREB3L2, NFKB1, MAPK14, CREB3L1, CREB5, MAPK12, CREB1, CXCL8, MAPK11, MAPK13, MAPK1
